V-set and transmembrane domain-containing protein 2
KEGG ortholog K25746
Symbol: VSTM2

Functional classification
KEGG Orthology (KO) > Not Included in Pathway or Brite > Unclassified: signaling and cellular processes > Signaling proteins

Genes in model organisms
Homo sapiens (human): VSTM2L, VSTM2A, VSTM2B
Mus musculus (house mouse): Vstm2a, Vstm2l, Vstm2b
Rattus norvegicus (rat): Vstm2b, Vstm2l, Vstm2a
Danio rerio (zebrafish): vstm2la, vstm2lb, vstm2a, vstm2b

References
Dong Y et al. VSTM2A suppresses colorectal cancer and antagonizes Wnt signaling receptor LRP6. Theranostics 9:6517-6531 (2019) doi:10.7150/thno.34989
Rossini L et al. VSTM2L is a novel secreted antagonist of the neuroprotective peptide Humanin. FASEB J 25:1983-2000 (2011) doi:10.1096/fj.10-163535
